Antioxidant and Signal-Modulating Effects of Brown Seaweed-Derived Compounds against Oxidative Stress-Associated Pathology
Antioxidant and Signal-Modulating Effects of Brown Seaweed-Derived Compounds against Oxidative Stress-Associated Pathology. Rahima Begum, et al. Oxid Med Cell Longev. 2021;2021:9974890. PMC8289617, F5

Antioxidant mechanism in the regulation of the Nrf2 signaling pathway with the crosstalk of the different signaling pathways.

Candidate Mus musculus genes, from OCR of the figure and alias matching: oh, 106821731, It
